iIS312: *Transport, Extracellular
Organism: Trypanosoma cruzi Dm28c
34 reactions.

reaction | equation | compartment | EC | gene rule | PMID
GLYt2r: Glycine reversible transport via proton symport | Glycine [extracellular space] + H+ [extracellular space] ⇌ Glycine [cytosol] + H+ [cytosol] | several | - | - | -
VALt2r: L valine reversible transport via proton symport | H+ [extracellular space] + L-Valine [extracellular space] ⇌ H+ [cytosol] + L-Valine [cytosol] | several | - | - | -
ASNt2r: L asparagine reversible transport via proton symport | L-Asparagine [extracellular space] + H+ [extracellular space] ⇌ L-Asparagine [cytosol] + H+ [cytosol] | several | - | - | -
ASPt2r_copy2: L aspartate reversible transport via proton symport | L-Aspartate [extracellular space] + H+ [extracellular space] ⇌ L-Aspartate [cytosol] + H+ [cytosol] | several | - | - | -
CYSt2r: L cysteine reversible transport via proton symport | L-Cysteine [extracellular space] + H+ [extracellular space] ⇌ L-Cysteine [cytosol] + H+ [cytosol] | several | - | - | -
CITt2r: Citrate reversible transport via symport | Citrate [extracellular space] + H+ [extracellular space] ⇌ Citrate [cytosol] + H+ [cytosol] | several | - | - | -
ACt2r: Acetate reversible transport via proton symport | Acetate [extracellular space] + H+ [extracellular space] ⇌ Acetate [cytosol] + H+ [cytosol] | several | - | - | -
GTHRDt2: Glutathione transport | Reduced glutathione [extracellular space] ⇌ Reduced glutathione [cytosol] | several | - | - | -
H2St1: H2s transport (diffusion) | Hydrogen sulfide [cytosol] ⇌ Hydrogen sulfide [extracellular space] | several | - | - | -
NACt: Nicotinic acid transport | Nicotinate [extracellular space] ⇌ Nicotinate [cytosol] | several | - | - | -
INSTt2: Inositol transport in via proton symport | H+ [extracellular space] + Myo-Inositol [extracellular space] ⇌ H+ [cytosol] + Myo-Inositol [cytosol] | several | - | - | -
NCAMUP: Nicotinamide acid uptake | Nicotinamide [extracellular space] ⇌ Nicotinamide [cytosol] | several | - | - | -
NH3te: Nh3 transport, extracellular | Ammonia [cytosol] ⇌ Ammonia [extracellular space] | several | - | - | -
DRIBabc: Deoxyribose transport via ABC system | ATP C10H12N5O13P3 [cytosol] + Deoxyribose [extracellular space] + H2O [cytosol] → ADP C10H12N5O10P2 [cytosol] + Deoxyribose [cytosol] + H+ [cytosol] + Phosphate [cytosol] | several | - | - | -
THYMt3r: Thymine reversible transport via proton antiport | H+ [extracellular space] + Thymine [cytosol] ⇌ H+ [cytosol] + Thymine [extracellular space] | several | - | - | -
HXANt2r: Hypoxanthine reversible transport via proton symport | H+ [extracellular space] + Hypoxanthine [extracellular space] → H+ [cytosol] + Hypoxanthine [cytosol] | several | - | - | -
GLUt2r_copy2: L glutamate transport via proton symport  reversible | L-Glutamate [extracellular space] + H+ [extracellular space] ⇌ L-Glutamate [cytosol] + H+ [cytosol] | several | - | - | -
CHLt2: Choline transport via proton symport | Choline [extracellular space] + H+ [extracellular space] ⇌ Choline [cytosol] + H+ [cytosol] | several | - | - | -
ARGt2r: L arganine reversible transport via proton symport | L-Arginine [extracellular space] + H+ [extracellular space] ⇌ L-Arginine [cytosol] + H+ [cytosol] | several | - | - | -
HISt2r: L histidine reversible transport via proton symport | H+ [extracellular space] + L-Histidine [extracellular space] ⇌ H+ [cytosol] + L-Histidine [cytosol] | several | - | - | -
ILEt2r: L isoleucine reversible transport via proton symport | H+ [extracellular space] + L-Isoleucine [extracellular space] ⇌ H+ [cytosol] + L-Isoleucine [cytosol] | several | - | - | -
LEUt2r: L leucine reversible transport via proton symport | H+ [extracellular space] + L-Leucine [extracellular space] ⇌ H+ [cytosol] + L-Leucine [cytosol] | several | - | - | -
LYSt2r: L lysine reversible transport via proton symport | H+ [extracellular space] + L-Lysine [extracellular space] ⇌ H+ [cytosol] + L-Lysine [cytosol] | several | - | - | -
PHEt2r: L phenylalanine reversible transport via proton symport | H+ [extracellular space] + L-Phenylalanine [extracellular space] ⇌ H+ [cytosol] + L-Phenylalanine [cytosol] | several | - | - | -
DALAt2r: D-alanine transport via proton symport | D-Alanine [extracellular space] + H+ [extracellular space] ⇌ D-Alanine [cytosol] + H+ [cytosol] | several | - | - | -
ALAt2r: L alanine reversible transport via proton symport | L-Alanine [extracellular space] + H+ [extracellular space] ⇌ L-Alanine [cytosol] + H+ [cytosol] | several | - | - | -
ERGSTt: Ergosterol reversible transport | Ergosterol [extracellular space] ⇌ Ergosterol [cytosol] | several | - | - | -
GUAt2r: Guanine reversible transport via proton symport | Guanine [extracellular space] + H+ [extracellular space] → Guanine [cytosol] + H+ [cytosol] | several | - | - | -
SERt2r: L serine reversible transport via proton symport | H+ [extracellular space] + L-Serine [extracellular space] ⇌ H+ [cytosol] + L-Serine [cytosol] | several | - | - | -
URAt2: Uracil transport in via proton symport | H+ [extracellular space] + Uracil [extracellular space] → H+ [cytosol] + Uracil [cytosol] | several | - | - | -
METt2r: L methionine reversible transport via proton symport | H+ [extracellular space] + L-Methionine [extracellular space] ⇌ H+ [cytosol] + L-Methionine [cytosol] | several | - | - | -
PROt2r_copy2: L proline reversible transport via proton symport | H+ [extracellular space] + L-Proline [extracellular space] ⇌ H+ [cytosol] + L-Proline [cytosol] | several | - | - | -
THRt2r_copy2: L threonine reversible transport via proton symport | H+ [extracellular space] + L-Threonine [extracellular space] ⇌ H+ [cytosol] + L-Threonine [cytosol] | several | - | - | -
GLNt2r: L glutamine reversible transport via proton symport | L-Glutamine [extracellular space] + H+ [extracellular space] ⇌ L-Glutamine [cytosol] + H+ [cytosol] | several | - | - | -